Kreb's Cycle and oxidative phosphorylation pathways are central to cell metabolism
Metabolic Reprogramming in Glioma. Marie Strickland, et al. Front Cell Dev Biol. 2017;5:43. PMC5405080, F2

The Kreb's Cycle and oxidative phosphorylation pathways are central to cell metabolism. Acetyl CoA from many different sources can enter the Kreb's Cycle (also known as the citric acid cycle, or tricarboxylic acid cycle). This pathway not only drives oxidative phosphorylation by regenerating succinate, but it provides many useful intermediates for biosynthesis. The enzyme complexes of the electron transport chain, which support oxidative phosphorylation, are shown embedded in the inner mitochondrial membrane.
